Pathway figure: The pathway for isobutanol production in C
Paper: Metabolic Engineering of Clostridium cellulolyticum for Production of Isobutanol from Cellulose . Wendy Higashide, et al. Appl Environ Microbiol. 2011 Apr;77(8):2727-2733. PMC3126361, F1
Automatic matches of the figure's words to Homo sapiens gene names (unchecked): IGFALS

Caption: The pathway for isobutanol production in C. cellulolyticum (A) and the ferredoxin promoter (black arrow)-driven operons used in this study (B). The asterisk indicates the adenine insertion in the alsS gene sequence.
